# Cx30.3
Class: ion channel
Family: Connexins and Pannexins
Genes: human GJB4; mouse Gjb4; rat Gjb4

Ligands:
1. Endogenous: Ca2+ (inhibitor, non-selective; human; blocked by raising external Ca2+)
2. Approved drug: flufenamic acid (inhibitor, non-selective; human)
3. carbenoxolone (inhibitor, non-selective; human)
4. octanol (inhibitor, non-selective; human)